Reaction: thallium(I) acetate (MNXM161547) [side 1] = thallium(I) acetate (MNXM161547) [side 2]
Mass and charge balanced. Transport between compartments.
Compounds:
- thallium(I) acetate (MNXM161547; chebi:75192), C2H3O2Tl, charge 0, SMILES CC(=O)[O-].[Tl+]

The same reaction in each source database:
- ModelSEED: thallium(i) acetate [inside] = thallium(i) acetate [outside]

Names: TrnRxn_cpd30633

Source identifiers: ModelSEED rxn39137
MetaNetX MNXR182745
